Pathway figure: New Perspectives in Therapeutic Vaccines for HPV: A Critical Review
Paper: New Perspectives in Therapeutic Vaccines for HPV: A Critical Review. Barbara Gardella, et al. Medicina (Kaunas). 2022 Jul;58(7):860. PMC9315585, F1

Caption: HPV genome structure (left) and the HPV pathway of infection and neoplastic transformation of cervical epithelial cells with the possible application of therapeutic vaccines (right). Legend: URR: Upstream Regulatory Region; E: early protein; L: late protein. Figure created with BioRender.com (accessed on 15 February 2022).
